Glucocorticoid biosynthesis
Signed pathway graph from Reactome. Organism: Homo sapiens.

O2 activates or gives rise to (+) cortisol; ChEBI:28750; 11-Deoxycortisol; TPN; H2O
17alpha-Hydroxyprogesterone activates or gives rise to (+) 11-Deoxycortisol; TPN; H2O
Pregnenolone activates or gives rise to (+) H2O; TPN; ChEBI:28750
DPN activates or gives rise to (+) H+; NADH
11beta-HSD homodimer activates or gives rise to (+) TPNH
CYP17A1 activates or gives rise to (+) ChEBI:28750
UniProt:P08686 CYP21A2 activates or gives rise to (+) H2O
UniProt:P15538 CYP11B1 subunit 25 503 25-503 activates or gives rise to (+) cortisol
TPNH activates or gives rise to (+) cortisol; ChEBI:28750; 11-Deoxycortisol; TPN; H2O
11-Deoxycortisol activates or gives rise to (+) H2O; TPN; cortisol; 11-Deoxycortisol
TPN activates or gives rise to (+) H+; Cortisone; TPNH
cortisol activates or gives rise to (+) H+; Cortisone; TPNH; cortisol
H+ activates or gives rise to (+) cortisol; ChEBI:28750; 11-Deoxycortisol; TPN; H2O
ChEBI:28750 activates or gives rise to (+) H+; NADH

Genes (3): CYP11B1, CYP17A1, CYP21A2